ERG: innate immunity interactions
Curated in InnateDB. Organism: Homo sapiens.

APP interacts with ERG (physical association). protein array, PMID 21832049
BRD4 interacts with ERG (physical association). anti bait coimmunoprecipitation, epithelial cell, prostate cancer cell line, PMID 27223260
ERG interacts with ARHGDIA (physical association; ARHGDIA dna). chromatin immunoprecipitation assay, epithelial cell, prostate cancer cell line, PMID 27223260
ERG interacts with ETS2 (physical association). pull down, PMID 9681824
ERG interacts with ETV1 (physical association). pull down, PMID 9681824
ERG interacts with FLI1 (physical association). pull down, PMID 9681824
ERG interacts with IGF1R (physical association; IGF1R dna). chromatin immunoprecipitation assay, epithelial cell, prostate cancer cell line, PMID 25906745
ERG interacts with PIM1 (physical association; PIM1 dna). chromatin immunoprecipitation assay, epithelial cell, prostate cancer cell line, PMID 25906745
ERG interacts with SPI1 (physical association). pull down, PMID 9681824
ERG interacts with TBRG4 (physical association; TBRG4 dna). chromatin immunoprecipitation assay, epithelial cell, prostate cancer cell line, PMID 27223260
ERG interacts with WDR45L (physical association; WDR45L dna). chromatin immunoprecipitation assay, epithelial cell, prostate cancer cell line, PMID 27223260
ERG interacts with YEATS4 (physical association; YEATS4 dna). chromatin immunoprecipitation assay, epithelial cell, prostate cancer cell line, PMID 27223260
ERG interacts with YWHAE (physical association; YWHAE dna). chromatin immunoprecipitation assay, epithelial cell, prostate cancer cell line, PMID 27223260
ERG interacts with ZBTB7B (physical association; ZBTB7B dna). chromatin immunoprecipitation assay, epithelial cell, prostate cancer cell line, PMID 27223260
ERG physically associates with ERG (physical association). pull down, PMID 9681824